Organism: Mus musculus
Source: miRTarBase
Content: experimentally tested microRNA to target interactions; genes are those of the organism named

Repressed targets with strong evidence (11):
- Pten (phosphatase and tensin homolog): Reporter assay;Western blot;qRT-PCR; Reporter assay;Western blot;qRT-PCR, qRT-PCR and Western blot; PMID 20008935, 27061862
- Gja3 (gap junction protein, alpha 3): Luciferase reporter assay; PMID 23271053
- Rnf11 (ring finger protein 11): ELISA, Immunoblot, Immunohistochemistry, Luciferase reporter assay, qRT-PCR, Western blot (site uuaagcuuguuugcacaguucuuu, uuaagcuuguuucgugaguucuuu); Sequencing, HITS-CLIP, ELISA, Immunoblot, Immunohistochemistry, Luciferase reporter assay, qRT-PCR, Western blot (site GUGUUAUGUUUUGCACA); Sequencing, HITS-CLIP, ELISA, Immunoblot, Immunohistochemistry, Luciferase reporter assay, qRT-PCR, Western blot; PMID 26937036, 25083871, 19536157
- Hipk3 (homeodomain interacting protein kinase 3): Luciferase reporter assay, Reporter assay (site UCACUUUUAAUGUGUUUUGCACA); PMID 17575136
- Neurod1 (neurogenic differentiation 1): Luciferase reporter assay, qRT-PCR, Western blot (site GACUAUCACAUACAAUUUGCACU, GACUAUCACAUACAAUUACGACU); PMID 21781967
- Mylip (myosin regulatory light chain interacting protein): Luciferase reporter assay, Western blot (site UGUGUUUAUGCAUUUGUUUCUUUGCACA); PMID 17575136
- Zfpm2 (zinc finger protein, multitype 2): Luciferase reporter assay, qRT-PCR, Western blot (site GUGUAGCACAUAUGGUUUGCACU); PMID 22267003
- Arpc3 (actin related protein 2/3 complex, subunit 3): Luciferase reporter assay, qRT-PCR, Western blot (site UGGCAGUUUUAAGCUGGUACUUAAUAU); PMID 21930776
- Wnt1 (WNT family member 1): Flow, Immunofluorescence, Luciferase reporter assay, qRT-PCR, Western blot; qRT-PCR, Luciferase reporter assay, Western blot (site UUUGCAC); PMID 23443808, 25483911
- Etv5 (ets variant 5): Immunoprecipitaion, Luciferase reporter assay, qRT-PCR, Western blot (site ACAGGAGGCUUUGACUUGCACAA, UUGCACAUUGGUGU); PMID 27822884
- Gja1 (gap junction protein, alpha 1): Immunohistochemistry, Luciferase reporter assay, Microarray, qRT-PCR, Western blot; PMID 27213338

Tested and not found to be a functional target (1):
- Arid4b (AT-rich interaction domain 4B): Luciferase reporter assay; PMID 17575136

Weak evidence from HITS-CLIP, PMID 21258322 (1):
Map3k12

Weak evidence from HITS-CLIP, PMID 23142080 (3):
Fgfr1op2, Timp2, Vcf1

Weak evidence from HITS-CLIP, PMID 25083871 (16):
Nat8f2, Snap25, Nat8f4, Kdm2a, Slc35f1, Tet2, Ttc39b, Atp10a, Acadm, Snx27, Ilf3, Tmem25, Chrnd, Ubap2l, Nhsl1, Sack1d

microRNA: mmu-miR-19b-3p
